A lipid-related gene of Caenorhabditis elegans (LIPID MAPS Proteome Database).

GO function: hydrolase activity, acting on ester bonds (IEA)
GO process: lipid metabolic process (IEA)
Domains: Lipase, GDSL

Together, these records describe W02B12.1, Protein W02B12.1 (Caenorhabditis elegans).